Small ligand GPCRs
Organism: Rattus norvegicus. WikiPathways WP161.
This pathway was inferred from Homo sapiens pathway WP247(r21199)] with a 89% conversion rate.
Classified as: G protein mediated signaling pathway

G protein–coupled receptors (GPCRs) which are also known as seven-(pass)-transmembrane domain receptors, 7TM receptors, heptahelical receptors, serpentine receptor, and G protein–linked receptors (GPLR), constitute a large protein family of receptors that detect molecules outside the cell and activate internal signal transduction pathways and, ultimately, cellular responses. Coupling with G proteins, they are called seven-transmembrane receptors because they pass through the cell membrane seven times. Source: Wikipedia

These small ligand receptors are part of the Rhodopsin-like family of GPCRs. Source: Wikipedia

Steps of the pathway:
- PTGDR (Ptgdrl1) leads to [Gq/G11 Pathway]
- Cnr1 leads to [Gi Pathway]
- Mtnr1a leads to [Gi Pathway]
- Ptafr leads to [Gq/G11 Pathway]
- Ptger2 leads to [Gq/G11 Pathway]
- Mel-1C leads to [Gi Pathway]
- Ptger3 leads to [Gi Pathway]
- Ptger4 leads to [Gq/G11 Pathway]
- Ptgfr leads to [Gq/G11 Pathway]
- Tbxa2r leads to [Gq/G11 Pathway]

Also drawn, without a connecting line: (S1pr2, S1pr3, S1pr1, Lpar1, S1pr4); Cannabinoid; Melatonin; Prostanoids

Gene products (18): Mtnr1a, Cnr2, Ptger1, Ptger2, S1pr2, Ptger4, S1pr3, S1pr1, Cnr1, Tbxa2r, Ptafr, Lpar1, Ptgir, Ptgdrl1, Ptger3, S1pr4, Mtnr1b, Ptgfr

Small molecules: Cannabinoid (CHEBI:67194), Melatonin (CHEBI:16796), Prostanoids (CHEBI:26347)

Linked pathways: Gq/G11 Pathway; Gi Pathway
Diagram labels: Lysophosphatidic Acid; Platelet Activating